Organism: Comamonadaceae
Source: RegPrecise 3
Regulator type: Transcription factor
Regulation mode: repressor
Genomes: Acidovorax sp. JS42 (7 genes); Rhodoferax ferrireducens DSM 15236 (2 genes); Polaromonas naphthalenivorans CJ2 (5 genes); Leptothrix cholodnii SP-6 (2 genes); Acidovorax avenae subsp. citrulli AAC00-1 (5 genes); Delftia acidovorans SPH-1 (7 genes); Comamonas testosteroni KF-1 (7 genes); Variovorax paradoxus S110 (3 genes)
Most common sites: CTTGGATAGCGCTATCCGTT, TTAAGATAGCGCTATCTTTC, TCAAGATAGCGCTATCTTTA, GAAAGATAGCGCTATCTTAA, AATAGATAGCGCTATCTTAA, TTAAGATAGCGCTATCTATT

Regulated gene orthologs, most conserved first:
- gntR (Gluconate utilization transcriptional regulator GntR, LacI family): 8 of 8 genomes (Ajs_2054, Rfer_0957, Pnap_0047, Lcho_0328, Aave_2798, Daci_3760, CtesDRAFT_0562, Vapar_6141)
- gntK (Thermoresistant gluconokinase (EC 2.7.1.12)): 7 of 8 genomes (Ajs_2053, Rfer_0956, Pnap_0046, Lcho_0327, Aave_2797, Daci_3761, CtesDRAFT_0561)
- gntY (Predicted gluconate TRAP family transporter, DctQ subunit): 5 of 8 genomes (Ajs_2052, Pnap_0045, Aave_2796, Daci_3762, CtesDRAFT_0560)
- gntZ (Predicted gluconate TRAP family transporter, DctM subunit): 5 of 8 genomes (Ajs_2051, Pnap_0044, Aave_2795, Daci_3763, CtesDRAFT_0559)
- gntX (Predicted gluconate TRAP family transporter, DctP subunit): 5 of 8 genomes (Ajs_2050, Pnap_0043, Aave_2794, Daci_3764, CtesDRAFT_0558)
- edd (6-phosphogluconate dehydratase (EC 4.2.1.12)): 3 of 8 genomes (Ajs_2049, Daci_3765, CtesDRAFT_0557)
- eda (2-keto-3-deoxygluconate 6-phosphate aldolase (EC 4.1.2.14)): 3 of 8 genomes (Ajs_2048, Daci_3766, CtesDRAFT_0556)
- gntT (High-affinity H+/gluconate symporter): 1 of 8 genomes (Vapar_6142)
- gntK3 (Gluconokinase, Firmicutes type (EC 2.7.1.12)): 1 of 8 genomes (Vapar_6143)

Regulog: GntR - Comamonadaceae
Biological process: Gluconate utilization
Effector: Gluconate
Regulator family: LacI
